Organism: Homo sapiens

Steps in order:

1. PANK2 phosphorylates PanK
Inputs: PanK + ATP
Outputs: ADP + PPanK + H+
Takes place in: cytosol
Catalyst: PANK2(141-570) [mitochondrial intermembrane space], pantothenate kinase activity (EC 2.7.1.33)
Inhibitors (-): CoA-SH
Pantothenate kinase 2 (PANK2) catalyzes the reaction of ATP and pantothenate to form ADP and phosphopantothenate. The reaction is inferred to be negatively regulated by CoA, from studies of the mouse enzyme (Zhang et al. 2005). While pantothenate kinase 2 co-purifies with mitocondria, its precise location within the mitochondrion has not been established (Hortnagel et al. 2003; Johnson et al. 2004). Work by Leonardi et al. (2007) supports a model in which the enzyme is located in the intermembrane space, hence freely accessible to small molecules from the cytosol. Deficiencies in PANK2 cause a progressive neurodegenerative disorder associated with iron accumulation in the brain, but the relationship between disease symptoms and pantothenate metabolism remains unclear (Zhou et al. 2001; Zhang et al. 2006).
Where:
  PanK = (R)-pantothenate
  PPanK = (R)-4'-phosphonatopantothenate(3-)
  CoA-SH = coenzyme A(4-)
References, PMID: 12554685, 17242360, 16272150, 11479594, 15105273, 16040613
Follows, from another pathway: SLC5A6 cotransports extracellular PanK and 2Na+ to cytosol
Followed by: step 3

2. PANK1/3 phosphorylate PanK
Inputs: PanK + ATP
Outputs: ADP + PPanK + H+
Takes place in: cytosol
Catalyst: PANK1/3, pantothenate kinase activity (EC 2.7.1.33)
Cytosolic pantothenate kinases 1 and 3 (PANK1, PANK3) catalyze the reaction of ATP and pantothenate to form ADP and phosphopantothenate. This enzymatic activity has been demonstrated in crude cell extracts for two isoforms of mouse pantothenate kinase 1 (Rock et al. 2002) and for their human homologues (Ramaswamy and 2004). An additional human gene, PANK3, encodes a closely related protein but pantothenate kinase activity has not been demonstrated experimentally for it (Cavestro et al. 2023; Leonardi et al. 2005; Zhou et al. 2001).
Where:
  PANK1/3 = any of PANK1, PANK3
References, PMID: 14523052, 12095677, 15893380, 11479594, 36983025
Follows, from another pathway: SLC5A6 cotransports extracellular PanK and 2Na+ to cytosol
Followed by: step 3
Leads on, in another pathway, to: Vanin hydrolyses pantetheine to PanK, 2AET

3. 2xPPCS ligates PPanK with Cys
Inputs: PPanK + L-Cys + ATP
Outputs: AMP + PPC + PPi + H+
Takes place in: cytosol
Catalyst: 2xPPCS, phosphopantothenate--cysteine ligase activity (EC 6.3.2.5)
The conjugation of cysteine (Cys) and 4'- phosphopantothenate (PPanK) to form 4-phosphopantothenoylcysteine (PPC) , coupled to the conversion of ATP to AMP and pyrophosphate, is catalyzed by cytosolic phosphopantothenate-cysteine ligase (PPCS aka Phosphopantothenoylcysteine synthase or PPC synthase). Mammalian PPCS prefers ATP to CTP, unlike the E. coli ortholog (Daughtery et al. 2002; Manoj et al. 2003).
Where:
  L-Cys = L-cysteine zwitterion
  PPC = N-[(R)-4-phosphonatopantothenoyl]-L-cysteinate(3-)
  2xPPCS = complex of 2 PPCS
References, PMID: 12906824, 11923312
Followed by: step 4

4. 3xPPCDC:3FMN decarboxylates PPC
Inputs: PPC + H+
Outputs: CO2 + PPANT
Takes place in: cytosol
Catalyst: 3xPPCDC:3xFMN, phosphopantothenoylcysteine decarboxylase activity (active unit: PPCDC) (EC 4.1.1.36)
The decarboxylation of phosphopantothenoylcysteine (PPC) to 4'-phosphopantetheine (PPANT) is carried out by phosphopantothenoylcysteine decarboxylase (PPCDC) (Daugherty et al. 2002). PPCDC is cytosolic and exists as a homotrimer, binding one FMN cofactor per subunit (Strauss et al. 2004). While a second isoform has been inferred from large-scale sequnceing studies, it lacks the protein's FMN-binding domain and would thus appear to be nonfunctional if it is expressed.
Where:
  PPANT = D-pantetheine 4'-phosphate(2-)
  3xPPCDC:3xFMN = complex of 3 FMN, 3 PPCDC
References, PMID: 15581364, 11923312
Followed by: step 5
Leads on, in another pathway, to: PANK4 hydrolyzes PPANT to pantetheine

5. Adenylation of phosphopantetheine
Inputs: PPANT + ATP + H+
Outputs: DP-CoA + PPi
Takes place in: cytosol
Catalyst: COASY [mitochondrial outer membrane], pantetheine-phosphate adenylyltransferase activity (EC 2.7.7.3)
The adenylyl transferase activity of bifunctional coenzyme A synthase (COASY) catalyzes the transfer of an adenylyl group from ATP to pantetheinephosphate (PPANT) to form dephospho-Coenzyme A (DP-CoA) (Daugherty et al. 2002). The enzyme is associated with the mitochondrial outer membrane (Zhyvoloup et al. 2003).
Where:
  DP-CoA = 3'-dephospho-CoA(2-)
References, PMID: 14514684, 11994049
Followed by: step 6, step 7

6. COASY phosphorylates DP-CoA
Inputs: DP-CoA + ATP
Outputs: ADP + CoA-SH + H+
Takes place in: cytosol
Catalyst: COASY [mitochondrial outer membrane], dephospho-CoA kinase activity (EC 2.7.1.24)
The kinase activity of CoA synthase (COASY) catalyzes the phosphorylation of dephospho-CoA to form Coenzyme A (CoA-SH). The enzyme is located in the mitochondrial outer membrane (Daugherty et al. 2002; Zhyvoloup et al. 2003).
References, PMID: 14514684, 11994049
Leads on, in another pathway, to: Phosphopantetheine conjugation of the ACP domain of FAS; ADP(in) + CoA(out) => ADP(out) + CoA(in); CoA(out) <=> CoA(in)

7. DCAKD phosphorylates DP-CoA
Inputs: DP-CoA + ATP
Outputs: ADP + CoA-SH + H+
Takes place in: cytosol
Catalyst: DCAKD [mitochondrial outer membrane], dephospho-CoA kinase activity (EC 2.7.1.24)
Daugherty et al. (2002) identified a candidate monofunctional dephospho-CoA kinase, DCAKD (dephospho-CoA kinase domain-containing protein) on the basis of sequence homology. They suggest that DCAKD may increase the efficiency of dephospho-CoA to CoA conversion in vivo, based on the observation that although both phosphopantetheine adenylyltransferase and dephospho-CoA kinase activities are associated with the mitochondrial matrix, only dephospho-CoA kinase activity is present in the intermembrane space and in the outer membrane fraction.
References, PMID: 11923312

Participating genes (7): COASY, DCAKD, PANK1, PANK2, PANK3, PPCDC, PPCS

Name of the pathway: Coenzyme A biosynthesis
Reactome R-HSA-196783; GO: coenzyme A biosynthetic process (GO:0015937)

Parent pathway: Vitamin B5 (pantothenate) metabolism

Coenzyme A (CoA) is a ubiquitous cofactor that functions as an acyl group carrier in diverse processes including fatty acid metabolism and the TCA cycle (Lipmann 1953). It is synthesized from the vitamin pantothenate in a sequence of five reactions (Daugherty et al. 2002; Leonardi et al. 2005; Robishaw and Neely 1985). These reactions all occur in the cytosol or the mitochondrial intermembrane space (Leonardi et al. 2005). A recently described transport protein appears to mediate the uptake of Coenzyme A into the mitochondrial matrix (Prohl et al. 2001).
References, PMID: 13032008, 15893380, 2981478, 11923312, 11158296